hexylglutathione
Bos taurus, Comparative Toxicogenomics Database, MeSH C033550

Interactions in context:
- hexylglutathione inhibits the reaction [Diacetyl affects the activity of GLO1 protein] (PMID 11513095)
- hexylglutathione inhibits the reaction [Diethyl Pyrocarbonate affects the activity of GLO1 protein] (PMID 11513095)
